The four primary metabolic subtypes in pancreatic ductal adenocarcinoma (PDAC)
Metabolic plasticity in pancreatic ductal adenocarcinoma progression and response to treatment. Jiarui Ma, et al. Mol Cancer. 2026;25(NA). PMC13085771, F7

Schematic overview of the four primary metabolic subtypes in pancreatic ductal adenocarcinoma (PDAC). Each panel depicts the dominant nutrient fluxes, pathway activities, and storage organelle dynamics that define the subtypes. Arrow thickness represents the relative flux rate of a pathway. Upward (↑) or downward (↓) arrows next to metabolite pools indicate relative levels. Specific visual cues denote active upregulation, downregulation, or suppression. This figure is generated using BioRender.com

Text mining of the figure suggests these Homo sapiens genes: FAS, CD36, LDLR, GATA6, HNF4A, PPARG, NPC1L1, PCSK9, ELAPOR1, LMO3, HIF1A, SERPINB3, MYC, GSK3B, ALDOB, G6PD
